Organisms with evidence: Solanum lycopersicum, Nicotiana tabacum, Solanum tuberosum
Source: PlantCyc 17.0

Steps:
1. trans-caffeate + coenzyme A + ATP => (E)-caffeoyl-CoA + AMP + pyrophosphate (EC 6.2.1.12)
   enzyme: caffeate-CoA ligase [Solanum lycopersicum], gene not recorded. Note: An enzyme fraction was purified from Solanum lycopersicum tissues on DEAE celllose column as a single peak. This enzyme shows high activity towards p-coumaric and caffeic acids, and no activity with cinnamic acids, it is very similar to p-coumaric CoA ligase from potato tubers. This enzyme catalyzes the formation of CoA thioesters of hydrocinnamic acids, it is one of the key enzymes in the biosynthetic routes of the chlorogenates in tomato.
   enzyme: trans-caffeate--CoA ligase [Petroselinum crispum], encoded by 4CL2; evidence: PMID 921295, 3169018, 23644174. Note: There are two 4-coumarate:CoA ligase (4CL) isoenzymes in parsley (Petroselinum crispum, enoded by the 4CL1 and 4CL2 genes. The enzymes are specific for cinnamate and its ring-substituted derivatives. Similar activity has been observed with 4-coumarate and ferulate. The enzymes activity increases greatly upon irradiation of the cells. Near full-length cDNAs corresponding to the two genes have been sequenced and their primary structures were deduced. In order to purify the enzymes, RNA isolated from elicitor-treated cells was translated in vitro, and the products were immunoprecipitated with 4CL-specific antiserum and separated by two-dimensional polyacrylamide-gel electrophoresis. The two isoenzymes, which are nearly identical in their primary structures, are indistinguishable with regard to substrate specificity. The 4CL2 gene has been cloned and expressed in Escherichia coli for multiple projects aimed at the recombinant production of flavonoids [PMID 17468269, 23644174].
   enzyme: caffeate coenzyme A ligase [Arabidopsis thaliana], encoded by 4CL1 (AT1G51680), 4CL2 (AT3G21240); evidence: PMID 10417722. Note: 4-coumarate coenzyme A ligase is encoded by a gene family of three members, 4CL1, 4CL2 and 4CL3. The 4CL1, 4CL2 and 4CL3 proteins were expressed in E. coli where they were shown to have different substrate specificities. 4CL1 has higher substrate specificity for 4-coumarate and caffeate than ferulate. 4CL2 has higher specificity for caffeate than coumarate, and ferulate is not a substrate of 4CL2. 4CL3 has higher specificity for 4-coumarate than caffeate and ferulate. All three proteins are also able to convert cinnamate, albeit with low efficiency, and none would convert sinapate.
   enzyme: trans-caffeate:CoA ligase [Petunia x hybrida], encoded by CNL; located in peroxisome; evidence: PMID 22649270, 22771854. Note: CNL (CiNnamate:CoA Ligase),also known as AAE (Acyl Activating Enzyme), is believed to perform the first committed step in a benzenoid biosynthetic route in Petunia x hybrida [PMID 22771854, 22649270]. Recombinant His-tagged CNL affinity-purified from E.coli showed activity with 4-coumarate, trans-caffeate, and trans-cinnamate in vitro. But, it had the highest affinity for and highest catalytic activity with trans-cinnamate suggesting that this is the preferred endogenous substrate for this enzyme. CNL/AAE did not show any activity with ferulic acid, benzoic acid, or short, medium, or long-chain fatty acids. Its cinnamate:CoA ligase activity was further supported through experiments performed using a chemically refolded recombinant preparation of CNL derived from a cDNA that gives rise to a shorter protein. Several additional types of evidence support the identity of CNL/AAE as a trans-cinnamate:CoA ligase. First, changes in AAE transcripts levels seem to match those observed for other enzymes participating in the floral volatile benzenoid/phenylpropanoid biosynthetic pathway and CNL/AAE transcripts are similarly expressed at a notably higher level in petal limb tissue. Second, RNAi-based analyses reveal that knocking down CNL/AAE transcript levels compromise the ability of the plants to produce benzenoid compounds downstream of benzoyl-CoA such as phenylethylbenzoate and benzylbenzoate. Finally, CNL/AAE localizes to the peroxisome consistent with the localization of another enzyme in this pathway [PMID 22649270, 22771854, 19659733].
2. (E)-caffeoyl-CoA + L-quinate <=> chlorogenate + coenzyme A (EC 2.3.1)
   enzyme: hydroxycinnamoyl-coenzyme A shikimate/quinate hydroxycinnamoyl transferase [Coffea canephora], encoded by HCT. Note: A cDNA clone was isolated from c.caenophora tissues and the cDNA was recombinantly expressed in E.coli and the protein was shown to be a functional enzyme that catalyzes caffeoyl-CoA and quinic acid or shikimic acid. coffee HCT sequence exhibits 86.9 and 78.3% identity with the tobacco and A. thaliana HCT sequences respectively and also demonstrates that the coffee HCT protein sequence has two conserved sequences, HXXXD and DFGWG, previously identified as key regions in plant acyltransferases
   enzyme: caffeoyl-CoA:quinate O-(hydroxycinnamoyl)transferase [Arabidopsis thaliana], encoded by AT5G48930
   enzyme: hydroxycinnamoyl-CoA: shikimate/quinate hydroxycinnamoyltransferase [Nicotiana tabacum], encoded by HCT; evidence: PMID 12381722. Note: The enzyme catalyzing the formation of both p-coumaroyl/caffeoyl shikimate and quinate esters, i.e. hydroxycinnamoyl-Coenzyme A shikimate/quinate hydroxylcinnamoyl-transferase (HCT) was partially purified from stems of tobacco and recombinant expressed in E. coli. HCT also was able to catalyze the reverse reaction (thioesterase reaction), i.e. the formation of caffeoyl-CoA and p-coumaroyl-CoA from the corresponding hydroxycinnamoylesters indicating that the enzyme is involved both in upstream and downstream reactions relative from the 3'-hydroxylation of those esters.
   enzyme: hydroxycinnamoyl CoA quinate transferase [Solanum lycopersicum], encoded by HQT; evidence: PMID 15107863. Note: A cDNA clone was isolated from Solanum lycopersicum tissues, and recombinantly expressed in E.coli. The expressed protein was a hydroxycinnamoyl-CoA quinate: hydroxycinnamoyl transferase (HQT) that catalyzed the formation of chlorogenic acid. HQT accepted both caffeoyl-CoA and p-coumaroyl CoA as thioester-activated substrates, with either quinate or shikimate, and synthesized caffeoyl quinate, p-coumaroyl quinate. The enzyme function was determined by transiently expressing it in Nicotiana benthamiana.
3. D-glucarate + chlorogenate => 2-O-caffeoylglucarate + L-quinate (EC 2.3.1.98)
   enzyme: chlorogenate-dependent caffeoyltransferase [Solanum lycopersicum], encoded by CGT; evidence: PMID 20880851. Note: A cDNA clone was isolated from seedlings of Solanum lycopersicum and recombinantly expressed in Nicotiana benthamiana leaves. The expressed protein was shown to have chlorogenate-dependent caffeoyltransferase activity (CGT) in the presence of D-glucarate. The deduced amino acid sequence shows identity with lipase-like acyltransferase. Site directed mutagenesis showed that the lipase motif was not necessary for the CGT activity. This is one of the first examples of a lipase-like protein having lost its hydrolytic activity and taking up a completely new metabolic function. The enzyme is localized in the apoplastic space in cell types such as xylem. The sequence has been deposited in EMBL with the accession number FR667689.
   enzyme: chlorogenic acid:glucaric acid O-caffeoyltransferase [Solanum lycopersicum], gene not recorded; evidence: PMID 16667263. Note: An enzyme fraction was purified from Solanum lycopersicum cotyledons, the enzyme catalyzes the transfer of caffeic acid from chlorogenic acid (5-O-caffeoylquinic acid) to glucaric and galactaric acids. The enzyme was purified and biochemically characterized and shown to be a chlorogenic acid:glucaric acid O-caffeoyltransferase, its activity appears following the actions of caffeic acid:CoA ligase and the caffeoyl-CoA:quinic acid caffeoyltransferase as the preceding activities. This enzyme activity varied over different developmental stages from seedling stage to first and second leaf formation stage with a sequential appearance of the three enzymes.

Genes (7): 4CL2, 4CL1, CNL, HCT, AT5G48930, HQT, CGT

Pathway name: caffeoylglucarate biosynthesis

Identifier: PWY-6673
Pathway class: Phenylpropanoid Derivative Biosynthesis
Expected taxonomic range: Viridiplantae
References: PMID 20880851, 16665274, 16667263

Summary:
In Solanum lycopersicum cotyledons, the major intermediates of phenylpropanoid metabolism are chlorogenic acid and 2-O-caffeoylglucarate. In quantitative analysis these two compounds appear to be in a precursor-product relation. Protein extracts of tomato cotyledons were able to catalyze the formation of caffeoylglucaric acid when chlorogenic acid was supplied as the acyl donor [PMID 16665274]. Glucaric acid is the oxidation product of glucose and 2-O-caffeoylglucarate is the acylated product. The biosynthesis of the hydrocinnamic acid esters has for long been thought be similar to the caffeic acid ester, the chlorogenic acid. Alternate routes of enzymic synthesis are being pursued such as the possibility of chlorogenic acid acting as an acyl donor molecule for caffeoyltransferases [PMID 16667263]. Leaves of Solanum lycopersicum plants accumulate caffeate esters with quinate, glucarate and galactarate. These esters are formed by the action of three enzymes; caffeate CoA ligase, caffeoyl-CoA quinate caffeoyltransferase and chlorogenate-glucarate caffeoyltransferase as shown in the above pathway [PMID 20880851].
